Relations of Homo sapiens SNN in Comparative Toxicogenomics Database, through Pathway Commons
Gene-to-gene relations here were derived automatically, often by joining two papers through a shared chemical. They need not mean that one gene acts on the other.

SNN has its expression controlled by AGT; PPARA [PMID 19710929].
SNN is affected by 17beta-estradiol [PMID 19167446]; 4,4'-sulfonyldiphenol [PMID 31601247]; Enterolactone [PMID 19167446]; N(alpha)-methyl-L-tryptophan [PMID 31054353]; S-(1,2-dichlorovinyl)-L-cysteine [PMID 35811015]; Vincristine [PMID 23649840]; aflatoxin B1 [PMID 21641981, 22100608]; all-trans-retinoic acid [PMID 23724009, 33167477]; atrazine [PMID 22378314]; benzo[a]pyrene [PMID 26238291, 27901495]; coumestrol [PMID 19167446]; cyclosporin A [PMID 20106945, 21632981]; fulvestrant [PMID 31601247]; leflunomide [PMID 28988120, 29427785]; lipopolysaccharide [PMID 35811015]; paracetamol [PMID 21420995]; pirinixic acid [PMID 19710929]; tert-butyl hydroperoxide [PMID 15336504]; trichostatin A [PMID 28542535]; urethane [PMID 28818685]; valproic acid [PMID 22083351, 25979313, 29154799]; valsartan [PMID 19225232]; vorinostat [PMID 22083351].